Pathway figure: Splicing the innate immune signalling in leukaemia
Paper: Splicing the innate immune signalling in leukaemia. Maria Guillamot, et al. Nat Cell Biol. ;21(5):536-537. PMC6880928, F1
Automatic matches of the figure's words to Homo sapiens gene names (unchecked): U2AF1, IRAK4, MYD88

Caption: a, Normal CD34+ stem and progenitor cells preferentially express a short isoform of IRAK4 (IRAK4-S), which promotes stronger activation of MAPK signalling than the NF-κB pathway. b, Mutations in U2AF1 lead to predominant expression of a long isoform of IRAK4 (IRAK4-L). The N-terminal domain retained in IRAK4-L interacts with the death domain of MYD88, facilitating the assembly of the myddosome complex, which mediates IRAK4 autotransphosphorylation and NF-κB maximal activation. Treatment with IRAK4 inhibitors decreases NF-κB signalling and promotes the differentiation of AML cells in vitro, significantly reducing the tumour burden in in vivo experiments. Ex, exon.
